SLC4A3 (Homo sapiens): relations recorded in Comparative Toxicogenomics Database
Gene-to-gene relations here were derived automatically, often by joining two papers through a shared chemical. They need not mean that one gene acts on the other.

SLC4A3 has its expression controlled by TGFB1 [PMID 30165855].
SLC4A3 is affected by 17beta-estradiol [PMID 30165855]; CGP 52608 [PMID 28238834]; Resveratrol [PMID 23557933]; acrylamide [PMID 32763439]; bisphenol A [PMID 31601247]; boric acid [PMID 22576912]; cisplatin [PMID 27392435]; cyclosporin A [PMID 27989131]; doxorubicin [PMID 29803840]; folic acid [PMID 21867686]; niclosamide [PMID 36318118].
SLC4A3 is in a complex with RORA.